A KEGG ortholog group

Reactions catalysed
  S-Adenosyl-L-methionine + Nicotinate <=> S-Adenosyl-L-homocysteine + N-Methylnicotinate (R01721)

Pathways
  Tropane, piperidine and pyridine alkaloid biosynthesis (map00960)

The ortholog described above: nicotinate N-methyltransferase
KEGG ortholog K28670
Symbol: NANMT
EC: 2.1.1.7

Genes in model organisms
  Arabidopsis thaliana (thale cress): AT3G53140
  Oryza sativa japonica (Japanese rice): 4331197
